Yeast model to screen for inhibitors of AB oligomerization
Yeast Models for Amyloids and Prions: Environmental Modulation and Drug Discovery. Tatiana A. Chernova, et al. Molecules. 2019 Sep;24(18):3388. PMC6767215, F3

Yeast model to screen for inhibitors of Aβ oligomerization. In the ade1-14 reporter strain, the stop codon UGA, introduced into the ADE1 gene, is normally recognized by the translation termination complex, including release factor Sup35. Fusion of Aβ with functional domain (MRF) of Sup35 leads to its oligomerization. When Aβ-MRF is in an oligomeric for, translation termination is impaired. This results in synthesis of full-length Ade1 protein due to readthrough of the stop codon, inability of cells to grow on the medium lacking adenine (–Ade) and white color on the complete (YPD) medium (Left panel). If cells are treated with a compound able to counteract oligomerization of Aβ-MRF, translation termination is restored, leading to the production of truncated Ade1 protein, inability of cells to grow on -Ade medium and accumulation of red pigment (a polymerized intermediate of the adenine biosynthetic pathway) on YPD medium (right panel).
